EPS15
Type: protein
Organism: Homo sapiens
Identifier: P42566
Protein name: Epidermal growth factor receptor substrate 15

Curated causal relations that act on it:
1. AP-2 complex (complex: AP2A2, AP2S1, AP2B1, AP2M1) up-regulates the activity of EPS15 by binding.
  Evidence (PMID 15496985; Rattus norvegicus, brain): Some of the more minor interactors are very strongly enriched (AAK, auxilin, Dab2, eps15, epsin1 and synaptojanin170). All these enriched proteins have multiple copies of short alpha‐appendage interaction motifs
2. EGFR (Epidermal growth factor receptor) up-regulates EPS15 by phosphorylation at Tyr849 (NFANFSAyPSEEDMI).
  Evidence (PMID 24269888; Homo sapiens): Earlier studies have shown that eps15 at tyr-849 is phosphorylated in egf-stimulated cells and partly controls the internalization of mono-ubiquitinated egfr via uim domains of eps15 [10]. It has also been shown that active egfr phosphorylates tyr-849 directly;
3. MAPK14 (Mitogen-activated protein kinase 14) up-regulates EPS15 by phosphorylation at Ser796 (RSINKLDsPDPFKLN).
  Evidence (PMID 24269888; Homo sapiens): Tnf-_ induces phosphorylation of eps15 at ser-796eps15 is a substrate for p38_these results suggest an attractive model in which p38 phosphorylates both eps15 and egfr to trigger efficient endocytosis
4. PRKN (E3 ubiquitin-protein ligase parkin) up-regulates EPS15 by ubiquitination.
  Evidence (PMID 16862145; Homo sapiens, neuron, brain): Treatment of cells with egf stimulates parkin binding to both eps15 and the egfr and promotes parkin-mediated ubiquitination of eps15
5. USP9X (Ubiquitin carboxyl-terminal hydrolase 9X) down-regulates the activity of EPS15 by deubiquitination.
  Evidence (PMID 26748853; Homo sapiens): We identify the endocytic protein Eps15 as one of the critical substrates of USP9X
6. PRKN (E3 ubiquitin-protein ligase parkin) down-regulates the activity of EPS15 by ubiquitination.
  Evidence (PMID 16862145; Mus musculus): Treatment of cells with EGF stimulates parkin binding to both Eps15 and the EGFR and promotes parkin-mediated ubiquitination of Eps15.